MNXR191848: Aromatic amino acid aminotransferase tyrosine

Reaction: L-leucine (MNXM1106761) + 3-(4-hydroxyphenyl)pyruvate (MNXM153) = 4-methyl-2-oxopentanoate (MNXM404) + L-tyrosine (MNXM76)
Mass and charge balanced.
Compounds:
- L-leucine (MNXM1106761; chebi:57427), C6H13NO2, charge 0, SMILES CC(C)C[C@H]([NH3+])C(=O)[O-]
- 3-(4-hydroxyphenyl)pyruvate (MNXM153; chebi:36242), C9H7O4, charge -1, SMILES O=C([O-])C(=O)CC1=CC=C(O)C=C1
- 4-methyl-2-oxopentanoate (MNXM404; chebi:17865), C6H9O3, charge -1, SMILES CC(C)CC(=O)C(=O)[O-]
- L-tyrosine (MNXM76; chebi:58315), C9H11NO3, charge 0, SMILES [NH3+][C@@H](CC1=CC=C(O)C=C1)C(=O)[O-]

The same reaction in each source database:
- BiGG aratyr1 (Aromatic amino acid aminotransferase tyrosine): 3-(4-Hydroxyphenyl)pyruvate + L-Leucine = 4-Methyl-2-oxopentanoate + L-Tyrosine
- ModelSEED rxn11206 (Aminotransferase; rll_30): L-Tyrosine + 4MOP = L-Leucine + p-hydroxyphenylpyruvate
